UAMC00132
organism not stated, Comparative Toxicogenomics Database, MeSH C524159

UAMC00132 results in decreased activity of protein:
- DPP8 (PMID 19188489)
- DPP9 (PMID 17287297)
